Reaction: 1,3,7-trimethylurate + a ubiquinol = caffeine + a ubiquinone + H2O
Not balanced or not checked.
Compounds:
- 1,3,7-trimethylurate (MNXM1368925; chebi:691622), C8H10N4O3, charge 0, SMILES CN1C(=O)C2=C(NC(=O)N2C)N(C)C1=O
- a ubiquinol (MNXM732273; metacycM:Ubiquinols), C14H19O4*, charge 0, SMILES [*]C/C(C)=C/CC1=C(C)C(O)=C(OC)C(OC)=C1O
- caffeine (MNXM680; chebi:27732), C8H10N4O2, charge 0, SMILES CN1C=NC2=C1C(=O)N(C)C(=O)N2C
- a ubiquinone (MNXM731778; metacycM:Ubiquinones), C14H17O4*, charge 0, SMILES [*]C/C(C)=C/CC1=C(C)C(=O)C(OC)=C(OC)C1=O
- H2O (WATER; mnx:WATER), H2O, charge 0, SMILES [H]O[H]

The same reaction in each source database:
- MetaCyc: caffeine + a ubiquinone + H2O => 1,3,7-trimethylurate + a ubiquinol

Names: caffeine dehydrogenase
EC numbers: 1.17.5.2 (caffeine dehydrogenase)
Source identifiers: MetaCyc RXN-11523
MetaNetX MNXR196101
